pyrimidine deoxyribonucleotides de novo biosynthesis III

Organisms with evidence: Aeropyrum pernix, Aquifex aeolicus, Aquifex aeolicus VF5, Borrelia burgdorferi, Campylobacter jejuni, Campylobacter jejuni jejuni NCTC 11168 = ATCC 700819, Chlamydia pneumoniae, Chlamydia psittaci, Chlamydia trachomatis, Chlamydia trachomatis D/UW-3/CX, Corynebacterium glutamicum, Corynebacterium glutamicum ATCC 13032, Dictyostelium discoideum, Halobacterium salinarum, Helicobacter pylori, Mycobacterium bovis, Mycobacterium tuberculosis, Mycobacterium tuberculosis H37Rv, Pyrobaculum aerophilum, Pyrococcus abyssi, Pyrococcus furiosus, Pyrococcus horikoshii, Rhodobacter capsulatus, Rickettsia prowazekii, Rickettsia prowazekii Madrid E, Sulfolobus solfataricus, Sulfolobus tokodaii, Thermoplasma acidophilum, Thermoplasma volcanium, Thermotoga maritima, Treponema pallidum
Source: MetaCyc

Reactions in order:
1. UDP + a reduced thioredoxin => dUDP + an oxidized thioredoxin + H2O (EC 1.17.4.1; UDPREDUCT-RXN)
   enzyme: UDP reductase [Saccharomyces cerevisiae], encoded by RNR2 (YJL026W) + RNR4 (YGR180C) + RNR1 (YER070W), RNR3 (YIL066C)
   enzyme: UDP reductase [Homo sapiens], encoded by RRM1 (P23921) + RRM2 (P31350); cofactors: binuclear non-heme iron cluster; located in cytosol
   enzyme: UDP reductase [Arabidopsis thaliana], encoded by RNR1 (At2g21790) + RNR2A (At3g23580); cofactors: binuclear non-heme iron cluster
   enzyme: UDP reductase [Escherichia coli], encoded by nrdA (b2234) + nrdB (b2235); located in cytosol
2. ATP + dUDP => ADP + dUTP (EC 2.7.4.6; DUDPKIN-RXN)
   enzyme: dUDP kinase [Arabidopsis thaliana], encoded by NDPK1 (At4g09320)
   enzyme: dUDP kinase [Homo sapiens], encoded by NME1 (P15531) + NME2 (P22392)
   enzyme: dUDP kinase [Escherichia coli], encoded by ndk (b2518); located in cytosol
   enzyme: dUDP kinase [Saccharomyces cerevisiae], encoded by YNK1 (YKL067W)
3. dUTP + H2O => H+ + dUMP + diphosphate (EC 3.6.1.23, 3.6.1.9; DUTP-PYROP-RXN)
   enzyme: dUTP diphosphatase [Campylobacter jejuni], encoded by dut (Q0P8G4); cofactors: Mg2+; inhibited by 2'-deoxyuridine 5'-α,β-imido-diphosphate, dUMP
   enzyme: dUTP diphosphatase [Arabidopsis thaliana], encoded by DUT (At3g46940); cofactors: Mg2+
   enzyme: dUTP diphosphatase [Escherichia coli], encoded by dut (b3640); cofactors: Mg2+; inhibited by EGTA, dUDP (competitive), o-phenanthroline, EDTA, 2'-deoxyuridine 5'-α,β-imido-diphosphate (competitive); located in cytosol
   enzyme: dUTP pyrophosphohydrolase [Escherichia coli], encoded by nudI (b2251); located in cytosol
   enzyme: deoxyuridine 5'-triphosphate nucleotidohydrolase [Homo sapiens], encoded by DUT (P33316); cofactors: Mg2+; located in mitochondrion, nucleus
4. dUMP + a 5,10-methylenetetrahydrofolate + NADPH + H+ => dTMP + a tetrahydrofolate + NADP+ (EC 2.1.1.148; RXN-8850)
   enzyme: flavin-dependent thymidylate synthase [Mycobacterium tuberculosis], encoded by thyX (Rv2754c); cofactors: FAD, NADPH; inhibited by F-dUMP
   enzyme: flavin-dependent thymidylate synthase [Chlamydia trachomatis], encoded by CT632 (CT_632); cofactors: NAD(P)H, FAD
   enzyme: flavin-dependent thymidylate synthase [Helicobacter pylori], encoded by thyX (HP_1533); cofactors: FAD, NAD(P)H
   enzyme: flavin-dependent thymidylate synthase [Thermotoga maritima], encoded by thyX (TM_0449); cofactors: FAD, NADPH
5. ATP + dTMP => ADP + dTDP (EC 2.7.4.12, 2.7.4.13, 2.7.4.9; DTMPKI-RXN)
   enzyme: dTMP kinase [Escherichia coli], encoded by tmk (b1098); cofactors: Mg2+; inhibited by ammonium, 5-iodo-2'-dUMP (competitive), dCTP, ATP, dTTP, K+, dUMP (competitive), Na+; located in cytosol
   enzyme: thymidylate kinase [Homo sapiens], encoded by DTYMK (P23919)
   enzyme: thymidylate kinase [Saccharomyces cerevisiae], encoded by CDC8 (YJR057W)
   enzyme: thymidylate kinase [Arabidopsis thaliana], encoded by TMPK (At5g59440); located in cytosol, mitochondrial lumen
   enzyme: dTMP kinase [Mycobacterium tuberculosis], encoded by tmk (Rv3247c); cofactors: Mg2+; inhibited by 3'-azido-3'-deoxythymidine 5'-phosphate (competitive)
6. ATP + dTDP => ADP + dTTP (EC 2.7.4.6; DTDPKIN-RXN)
   enzyme: dTDP kinase [Escherichia coli], encoded by adk (b0474), ndk (b2518); located in cytosol
   enzyme: dTDP kinase [Homo sapiens], encoded by NME1 (P15531) + NME2 (P22392)
   enzyme: dTDP kinase [Halobacterium salinarum], encoded by ndk (VNG_1160G); cofactors: Mg2+
   enzyme: dTDP kinase [Arabidopsis thaliana], encoded by NDPK1 (At4g09320)
   enzyme: dTDP kinase [Saccharomyces cerevisiae], encoded by YNK1 (YKL067W)
7. H2O + CTP => H+ + phosphate + CDP (EC 3.6.1.15; RXN-12195)
   enzyme: CTP triphosphatase [Homo sapiens], encoded by NTPCR (Q9BSD7)
   enzyme: CTP phosphatase [Aquifex aeolicus], encoded by THEP1 (aq_1292)
   enzyme: CTP triphosphatase, gene not recorded (protein nucleoside-triphosphatase); cofactors: Mn2+, Mg2+; inhibited by ADP (competitive), diphosphate (noncompetitive), sodium fluoride, vanadate
8. CDP + a reduced thioredoxin => dCDP + an oxidized thioredoxin + H2O (EC 1.17.4.1; CDPREDUCT-RXN)
   enzyme: CDP reductase [Arabidopsis thaliana], encoded by RNR1 (At2g21790) + RNR2A (At3g23580); cofactors: binuclear non-heme iron cluster
   enzyme: CDP reductase [Saccharomyces cerevisiae], encoded by RNR2 (YJL026W) + RNR4 (YGR180C) + RNR1 (YER070W), RNR3 (YIL066C)
   enzyme: CDP reductase [Escherichia coli], encoded by nrdA (b2234) + nrdB (b2235); located in cytosol
   enzyme: CDP reductase [Thermotoga maritima], encoded by nrdJ (O33839); cofactors: adenosylcobalamin; activated by dATP, Mg2+, Ca2+
   enzyme: CDP reductase [Homo sapiens], encoded by RRM1 (P23921) + RRM2 (P31350); cofactors: binuclear non-heme iron cluster; located in cytosol
   enzyme: CDP reductase [Chlamydia trachomatis], encoded by nrdB (CT_828) + nrdA (CT_827); activated by L-dithiothreitol, ATP, Mg2+; inhibited by dATP, hydroxyurea
9. ATP + dCDP => ADP + dCTP (EC 2.7.4.6; DCDPKIN-RXN)
   enzyme: dCDP kinase [Escherichia coli], encoded by adk (b0474), ndk (b2518); located in cytosol
   enzyme: dCDP kinase [Saccharomyces cerevisiae], encoded by YNK1 (YKL067W)
   enzyme: dCDP kinase [Homo sapiens], encoded by NME1 (P15531) + NME2 (P22392)
   enzyme: dCDP kinase [Arabidopsis thaliana], encoded by NDPK1 (At4g09320)

Genes (27): RNR2, RNR4, RNR1, RRM1, RRM2, RNR2A, nrdA, nrdB, RNR3, NDPK1, NME1, NME2, ndk, YNK1, dut, DUT, nudI, thyX, CT632, tmk, DTYMK, CDC8, TMPK, adk, NTPCR, THEP1, nrdJ

Identifier: PWY-6545
Pathway class: Metabolic Clusters; Pyrimidine Deoxyribonucleotide De Novo Biosynthesis
Linked pathways: CTP -> superpathway of pyrimidine ribonucleotides de novo biosynthesis; UDP -> superpathway of pyrimidine ribonucleotides de novo biosynthesis
Expected taxonomic range: Dictyostelium; Viruses; Bacteria; Archaea
Key reactions: flavin-dependent thymidylate synthase
References: PMID 17216455, 18621705, 18513963, 12369616, 12423760, 16707489, 19643076, 15046578, 17890305, 12193646, 12791256, 12029066, 12029065, 20636973, 16024685, 9576794, 16669783

Summary:
General Background

Pyrimidine and purine nucleoside triphosphates are the activated precursors of DNA and RNA. The pyrimidine deoxyribonucleoside triphosphates dCTP and dTTP are incorporated into DNA while the ribonucleoside triphosphates CTP and UTP are incorporated into RNA. In addition, their diphosphates form activated derivatives of other molecules, such as UDP-α-D-glucose, CMP-3-deoxy-β-D-manno-octulosonate and dTDP-α-D-fucopyranose, for use in biosynthesis of polysaccharides, glycoproteins and phospholipids [PMID 9576794, 12369616, 16024685, 16669783].

In addition to de novo biosynthesis, salvage pathways reutilize exogenous free bases and nucleosides and some of the resulting pyrimidine nucleotides can enter the de novo biosynthesis pathways (see pyrimidine ribonucleosides salvage I, pyrimidine nucleobases salvage I and pyrimidine deoxyribonucleosides salvage). The de novo biosynthetic pathways consume relatively large amounts of high energy phosphate and reducing power, and thus organisms prefer to use salvage pathways when possible. However, the de novo biosynthetic pathways are necessary when exogenous precursors are limiting. In order to conserve resources, the de novo pathways are regulated both by allosteric enzymes and at the gene expression level. These essential, evolutionarily conserved biosynthetic and salvage pathways are found in both prokaryotes and eukaryotes.

The pyrimidine nucleotide de novo biosynthetic pathway derives in part from the central metabolic precursors oxaloacetate and D-ribose 5-phosphate. L-aspartate, a precursor of pyrimidine ribonucleotides, is derived from oxaloacetate, which is generated in the TCA cycle.

About This Pathway

The pathway shown here is similar to pathway pyrimidine deoxyribonucleotides de novo biosynthesis I with the exception of the flavin-dependent thymidylate synthase reaction EC 2.1.1.148 (catalyzed by ThiX), which substitutes for the more common thymidylate synthase reaction EC 2.1.1.45 (catalyzed by ThiA).

In 2002 it was discovered that some organisms do not posses the thyA gene (named TYMS in animals), and instead have an alternate, novel flavin-dependent thymidylate synthase encoded by gene thyX.

Both thymidylate synthases catalyze a reductive methylation involving the transfer of the methylene group of 5,10-methylenetetrahydropteroyl mono-L-glutamate to the C5-position of dUMP and a two electron reduction of the methylene group to a methyl group. However, the reductive mechanisms of ThyA and ThyX are distinctly different. The ThyA reductive mechanism uses folate as both a 1-carbon donor and a source of reducing equivalents, producing dUMP and 7,8-dihydrofolate monoglutamate as products, and does not involve a flavin coenzyme or a third substrate. In contrast, the ThyX mechanism uses a flavin coenzyme as a source of reducing equivalents, which are derived from NADPH. This NAD(P)H oxidase uses FAD to mediate hydride transfer in a methylation reaction that results in tetrahydropteroyl mono-L-glutamate as a product, rather than the 7,8-dihydrofolate monoglutamate that is produced by ThyA. The chemical and kinetic mechanisms of ThyX and progress in the design of specific inhibitors are reviewed in [PMID 19643076]. Inhibitor design has been specifically addressed in [PMID 17216455, 18513963].

Homologs of the thyX gene have been identified in some eubacterial, archaeal, slime mold and viral genomes [PMID 12029065]. The genomes of some of these organisms contain only thyX, while others, such as those of Mycobacterium and Corynebacterium species, including Mycobacterium tuberculosis, Mycobacterium bovis and Corynebacterium glutamicum ATCC 13032 contain both thyA and thyX. The two proteins may function under different phases of the growth cycle (in [PMID 20636973, 12029065, 12193646, 16707489, 17890305] and reviewed in [PMID 12029066, 15046578, 19643076]).

Because ThyX is found in some important human and animal pathogens, it is of interest as a drug target [PMID 17216455]. Some of the bacterial pathogens that appear to posses only ThyX include Helicobacter pylori, Campylobacter jejuni, Rickettsia prowazekii, Borrelia burgdorferi, Treponema pallidum, Chlamydia pneumoniae, Chlamydia psittaci and Chlamydia trachomatis (in [PMID 12029065, 12791256]). Other bacteria that posses only ThyX include Rhodobacter capsulatus [PMID 17890305] and the hyperthermophiles Thermotoga maritima and Aquifex aeolicus [PMID 15046578].

Some archaea apparently posses only ThyX and others only ThyA. Those with only ThyX include Aeropyrum pernix, Pyrobaculum aerophilum, Pyrococcus abyssi, Pyrococcus furiosus, Pyrococcus horikoshii, Thermoplasma acidophilum, Thermoplasma volcanium, Sulfolobus solfataricus and Sulfolobus tokodaii [PMID 12029065, 15046578], and Halobacterium salinarum [PMID 12423760]. Conversely, archaea that possess only ThyA include Archaeoglobus fulgidus, Methanocaldococcus jannaschii, Methanopyrus kandleri, and Methanothermobacter thermautotrophicus [PMID 15046578]. It should be noted that many archaea do not contain the substrate tetrahydrofolate as shown in these pathways, and utilize chemically modified tetrahydromethanopterins instead [PMID 15046578].

ThyX shows no sequence homology with ThyA and substantially differs from ThyA in crystal structure and reaction mechanism. Evidence has been presented that ThyX is less catalytically efficient than ThyA and it may limit chromosomal replication in bacteria and archaea that posses it [PMID 18621705].
